Carbohydrate degradation in Mycobacterium tuberculosis (strain ATCC 25618 / H37Rv)

Class: Carbohydrate degradation

Member: Ribulose-phosphate 3-epimerase, gene rpe (Rv1408), UniProt P9WI51, EC 5.1.3.1
  D-ribulose 5-phosphate = D-xylulose 5-phosphate [RHEA:13677]
  Cofactors: a divalent metal cation
  Evidence for the pathway: by sequence model
